# BORA (BORA aurora kinase A activator)

Organism: Homo sapiens
Source: PhosphoSitePlus regulatory sites

Modified sites with a known effect (9):
- S41 phosphorylation: LHEQTLAsPSVFKST | domain BORA_N | function: molecular association, regulation | process: cell cycle regulation | protein binding: PLK1 (induced) | PMID 27068477
- S112 phosphorylation: TKDVIVPsPWTDHEG | domain BORA_N | function: molecular association, regulation; phosphorylation | process: cell cycle regulation | protein binding: PLK1 (induced); AurA (induced) | PMID 27068477; 33771996
- S137 phosphorylation: CTNINSDsPVGKKLT | domain BORA_N | function: molecular association, regulation | process: cell cycle regulation | protein binding: PLK1 (induced) | PMID 27068477
- S252 phosphorylation: SSGQFSSsPIQASAK | function: molecular association, regulation | process: cell cycle regulation | protein binding: PLK1 (induced) | PMID 18521620; 34759346
- S274 phosphorylation: TSPSPISsPTFSPIE | function: protein degradation; molecular association, regulation | process: cell cycle regulation | protein binding: PIN1 (induced) | note: required for mitotic entry | PMID 23442801; 23970419
- S278 phosphorylation: PISSPTFsPIEFQIG | function: protein degradation; molecular association, regulation | process: cell cycle regulation | protein binding: PIN1 (induced) | note: required for mitotic entry | PMID 23442801; 23970419
- S325 phosphorylation: SPYIDGCsPIKNWSP | function: molecular association, regulation | process: DNA repair, inhibited | protein binding: MDC1 (induced) | PMID 25742493
- S497 phosphorylation: SSNIQMDsGYNTQNC | function: protein degradation; molecular association, regulation | process: cell cycle regulation | protein binding: BTRC (induced) | PMID 18378770; 18521620; 34759346
- T501 phosphorylation: QMDSGYNtQNCGSNI | function: protein degradation; molecular association, regulation; ubiquitination | process: cell cycle regulation | protein binding: BTRC (induced); BRD8 (induced) | PMID 18378770; 18521620; 23592782; 34759346

Protein type: Activator
UniProt: Q6PGQ7
